Relations of Homo sapiens RTL6 in Comparative Toxicogenomics Database, through Pathway Commons

RTL6 is affected by 17beta-estradiol [PMID 31614463]; 4,4'-sulfonyldiphenol [PMID 31601247]; N(alpha)-methyl-L-tryptophan [PMID 31054353]; aflatoxin B1 [PMID 28458013]; atrazine [PMID 22378314]; benzo[a]pyrene [PMID 27901495]; benzo[a]pyrene diol epoxide I [PMID 19150397]; cisplatin [PMID 27594783]; fulvestrant [PMID 31601247]; menadione [PMID 20044591]; paracetamol [PMID 21420995]; temozolomide [PMID 31758290]; valproic acid [PMID 29154799].